Candidate Homo sapiens genes, from OCR of the figure and alias matching: MAPK13, MAP2K3, MAPK9, MAPK1, MAPK8, MAP2K6, MAPK11, MAPK10, MAPK14, MAPK12, MAP2K5, MAP2K4, MAPK3, MAP2K7, SLC2A4RG

Caption: Diagram depicting the yeast PKC signaling pathway. The basic components of the cell integrity signal transduction pathway are depicted. Cell surface sensors transduce extracellular signals through a MAP kinase cascade to induce transcription via two main downstream regulators, Rlm1p and Swi4p, so as to respond to a variety of external cell wall stresses.
Paper: The Yeast Protein Kinase C Cell Integrity Pathway Mediates Tolerance to the Antifungal Drug Caspofungin through Activation of Slt2p Mitogen-Activated Protein Kinase Signaling . Cristina Reinoso-Martín, et al. Eukaryot Cell. 2003 Dec;2(6):1200-1210. PMC326656, FIG. 4
Pathway figure: Diagram depicting the yeast PKC signaling pathway
